Pathway: D-alanine biosynthesis
Organism: Helicobacter pylori (strain P12)

Class: Amino-acid biosynthesis

Sub-pathway: D-alanine from L-alanine
Step 1 of 1: Alanine racemase, gene alr (HPP12_0938), UniProt B6JMG2, EC 5.1.1.1
  L-alanine = D-alanine [RHEA:20249]
  Cofactors: pyridoxal 5'-phosphate
  Function: Catalyzes the interconversion of L-alanine and D-alanine. May also act on other amino acids.
  Evidence for the pathway: by sequence model
